Aphidicolin
Canis lupus familiaris, Comparative Toxicogenomics Database, MeSH D016590

Effects on cell and tissue processes:
- Aphidicolin results in increased negative regulation of DNA biosynthetic process, in Madin Darby Canine Kidney Cells (PMID 15728892)
